Relations of Homo sapiens aldehydo-D-glucuronate in HumanCyc, through Pathway Commons
The pairs below are inferred automatically from reactions and complexes. Any citations are for those, not for the pair itself.

aldehydo-D-glucuronate is produced from myo-inositol.